Reaction catalysed:
- (1R,5S)-carveol + NAD(+) = (S)-carvone + NADH + H(+)
Rhea reactions: (1R,5S)-carveol + NAD(+) = (S)-carvone + NADH + H(+) (RHEA:14825)

This is EC 1.1.1.275, (+)-trans-carveol dehydrogenase.
Other names: carveol dehydrogenase
Class: Oxidoreductases (EC 1.-.-.-) > Acting on the CH-OH group of donors (EC 1.1.-.-) > With NAD(+) or NADP(+) as acceptor (EC 1.1.1.-)
Comments:
- NADP(+) cannot replace NAD(+).
- Forms part of the monoterpenoid biosynthesis pathway in Carum carvi (caraway) seeds.
